Compound: Podophyllotoxin
KEGG compound C10874

## Properties
* Formula: C22H22O8
* Exact mass: 414.1315
* Mol weight: 414.40

## Reactions
* Deoxypodophyllotoxin <=> Podophyllotoxin (R12127)

## Pathways
* Biosynthesis of various plant secondary metabolites (map00999)
* Biosynthesis of phenylpropanoids (map01061)
* Metabolic pathways (map01100)
* Biosynthesis of secondary metabolites (map01110)

## Modules
* Podophyllotoxin biosynthesis, coniferyl alcohol => podophyllotoxin (M00902)

## Classification
* Phytochemical compounds > Phenylpropanoids > Lignans > Lignans
* Natural toxins > Phytotoxins > Others > Others
* Secondary metabolites in pathway maps [br08011.html] > Biosynthetic pathways and modules of secondary metabolites

## Comment
* Same as: D05529

## Cross-references
* CAS: 518-28-5
* PubChem: 13057
* ChEBI: 50305
* KNApSAcK: C00000610
* PDB-CCD: POD[PDBj]
* J-GLOBAL: J6.582J
